1,2-bis(2-aminophenoxy)ethane N,N,N',N'-tetraacetic acid acetoxymethyl ester
organism not stated, Comparative Toxicogenomics Database, MeSH C070379

1,2-bis(2-aminophenoxy)ethane N,N,N',N'-tetraacetic acid acetoxymethyl ester results in decreased susceptibility to protein:
- NGF (PMID 21981408)

1,2-bis(2-aminophenoxy)ethane N,N,N',N'-tetraacetic acid acetoxymethyl ester results in decreased activity of protein:
- NOX3 (PMID 20712533)

Interactions in context:
- 1,2-bis(2-aminophenoxy)ethane N,N,N',N'-tetraacetic acid acetoxymethyl ester inhibits the reaction [Cadmium results in increased cleavage of CASP3 protein] (PMID 21544200)
- 1,2-bis(2-aminophenoxy)ethane N,N,N',N'-tetraacetic acid acetoxymethyl ester inhibits the reaction [Cadmium results in increased activity of MAPK14 protein] (PMID 21544200)
- 1,2-bis(2-aminophenoxy)ethane N,N,N',N'-tetraacetic acid acetoxymethyl ester inhibits the reaction [NGF protein results in increased transport of Calcium] (PMID 21981408)
- 1,2-bis(2-aminophenoxy)ethane N,N,N',N'-tetraacetic acid acetoxymethyl ester inhibits the reaction [4-cresol results in increased activity of PRKCA protein] (PMID 23466501)
